Ligand: [3H]Ro154513
Type: synthetic organic

Targets:
- GABAA receptor α4 subunit [GABRA4] (allosteric modulator, full agonist, non-selective; human)
- GABAA receptor α6 subunit [GABRA6] (allosteric modulator, full agonist, non-selective; human)